Curated chemical-gene interactions, Comparative Toxicogenomics Database
Organism: Bos taurus

The compound results in decreased activity of protein:
- VKORC1 (PMID 2319331)

Compound: Ethylmaleimide (MeSH D005033)
